# Sodium/nucleoside cotransporter 2
Class: transporter
Family: SLC28 family
Genes: human SLC28A2; mouse Slc28a2; rat Slc28a2

Ligands:
1. compound 48 [PMID: 25815140] (inhibitor, inhibition; pIC50 6.2; human; PMID 25815140)